N-nitroso-tris-chloroethylurea (part 1 of 4)
Mus musculus, Comparative Toxicogenomics Database, MeSH C572573

N-nitroso-tris-chloroethylurea results in increased expression of mRNA:
- Abhd14b, Abl1, Acta2, Akt1, Akt2, Arhgef19, Armcx6, Asb13, Ascl2, Atf3, Atf5, Atf6b, Bcl10, Camk2n1, Card10, Cbx4, Ccna1, Cd81, Creb1, Cryl1, Csrp1, Ctsc, Dhdh, Dmbt1, Eef1a2, F2rl1, F3, Fat2, Fcgr2b, Fhod3, Fos, Foxo3, Gstk1, Gstz1, Hes1, Hras, Hsd17b8, Idh2, IFI27L2, Il4ra, Irf7, Irs2, Isg15, Itpr1, Itpr3, Jun, Letmd1, Lmo4, Malt1, Map1lc3a, Map2k1, Map2k2, Mapk3, Nfatc2, Nfkb2, Nfkbia, Nfkbib, Nfkbie, Notum, Ntf3, P2rx4, Pck2, Pik3ap1, Pik3cd, Pik3r2, Pkn1, Plcb3, Plcb4, Plcd1, Plcd3, Plcd4, Plch2, Plekha4, Polr1h, Ptprc, Pwwp2b, Pxmp2, Pycr1, Rab17, Rab2b, Raf1, Rap1gap, Rdm1, Rela, Rras, Rtl8a, Sfrp1, Sh2b2, Slc1a3, Slc1a5, Sox9, Spats2l, St6galnac2, Stard10, Stc2, Syk, Tagln, Tbc1d16, Tgm2, Cdc50b, Tnc, Tnfrsf14, Tnni2, Tpd52l1, Tst, Vav2, Zfp524 (PMID 29891994)
- Apcdd1, Asf1b, Ass1, E2f3, Gbp4, Ly6d, Mdn1, Mybl2, Myc, Myo1c, Pgap1, Phldb2, Ptp4a3, Rnf115, Slirp, Smad3, Smad4, Spin1, Srd5a1, St3gal4, Tango6, Tbc1d15, Tonsl, Ube2c, Yrdc (PMID 27935865)

N-nitroso-tris-chloroethylurea results in increased mutagenesis of gene:
- Abca1, Abcb4, Adgre5, Armcx3, Atr, Bcl3, Braf, Bub1b, Ccdc6, Cd55, Cdk1, Ctsll3, Dach2, Dlgap1, Dst, Elk4, Fanca, Flt1, Foxp1, Fus, Gak, Gga1, Gip, Hexim1, Hivep3, Hspa9, Hspb1, Ido1, Igf2r, Il2rb, Il2rg, Jak3, Kdm3a, Kmt2d, Mapk6, Muc4, Myh1, Ncoa3, Nkain2, Obscn, Orai2, Pcdhb15, Prg4, Pyy, Ret, Runx2, Sfrp4, Ski, Smo, Stil, Tcl1b4, Tet1, Tfeb, Tnfrsf13b, Trpv1, Xaf1, Zeb2, Zmynd8 (PMID 29484121)

Interactions in context:
- [N-nitroso-tris-chloroethylurea co-treated with XL147] results in decreased expression of A2M mRNA (PMID 27935865)
- [N-nitroso-tris-chloroethylurea co-treated with Pioglitazone] results in decreased expression of ABAT mRNA (PMID 27935865)
- [N-nitroso-tris-chloroethylurea co-treated with Pioglitazone] results in decreased expression of ABCA4 mRNA (PMID 27935865)
- [N-nitroso-tris-chloroethylurea co-treated with Pioglitazone] results in decreased expression of ABCA6 mRNA (PMID 27935865)
- [N-nitroso-tris-chloroethylurea co-treated with Pioglitazone] results in decreased expression of ABCA8A mRNA (PMID 27935865)
- [N-nitroso-tris-chloroethylurea co-treated with Pioglitazone] results in decreased expression of ABCA8B mRNA (PMID 27935865)
- [N-nitroso-tris-chloroethylurea co-treated with XL147] results in decreased expression of ABCA8B mRNA (PMID 27935865)
- [N-nitroso-tris-chloroethylurea co-treated with Pioglitazone] results in decreased expression of ABCC9 mRNA (PMID 27935865)
- XL147 inhibits the reaction [N-nitroso-tris-chloroethylurea results in increased expression of ABHD14B mRNA] (PMID 29891994)
- [N-nitroso-tris-chloroethylurea co-treated with Pioglitazone] results in decreased expression of ABI3BP mRNA (PMID 27935865)
- [N-nitroso-tris-chloroethylurea co-treated with Pioglitazone] results in decreased expression of ABLIM2 mRNA (PMID 27935865)
- [N-nitroso-tris-chloroethylurea co-treated with Pioglitazone] results in decreased expression of ABRA mRNA (PMID 27935865)
- [N-nitroso-tris-chloroethylurea co-treated with Pioglitazone] results in increased expression of ACOD1 mRNA (PMID 27935865)
- [N-nitroso-tris-chloroethylurea co-treated with XL147] results in increased expression of ACOD1 mRNA (PMID 27935865)
- [N-nitroso-tris-chloroethylurea co-treated with Pioglitazone] results in decreased expression of ACTA1 mRNA (PMID 27935865)
- XL147 inhibits the reaction [N-nitroso-tris-chloroethylurea results in increased expression of ACTA2 mRNA] (PMID 29891994)
- [N-nitroso-tris-chloroethylurea co-treated with Pioglitazone] results in decreased expression of ACTC1 mRNA (PMID 27935865)
- [N-nitroso-tris-chloroethylurea co-treated with Pioglitazone] results in decreased expression of ACTG2 mRNA (PMID 27935865)
- [N-nitroso-tris-chloroethylurea co-treated with XL147] results in decreased expression of ACTG2 mRNA (PMID 27935865)
- [N-nitroso-tris-chloroethylurea co-treated with Pioglitazone] results in decreased expression of ACTN2 mRNA (PMID 27935865)
- [N-nitroso-tris-chloroethylurea co-treated with Pioglitazone] results in decreased expression of ADAM23 mRNA (PMID 27935865)
- [N-nitroso-tris-chloroethylurea co-treated with Pioglitazone] results in decreased expression of ADAM5 mRNA (PMID 27935865)
- [N-nitroso-tris-chloroethylurea co-treated with XL147] results in increased expression of ADAM8 mRNA (PMID 27935865)
- [N-nitroso-tris-chloroethylurea co-treated with Pioglitazone] results in decreased expression of ADCY5 mRNA (PMID 27935865)
- [N-nitroso-tris-chloroethylurea co-treated with XL147] results in decreased expression of ADCY5 mRNA (PMID 27935865)
- [N-nitroso-tris-chloroethylurea co-treated with Pioglitazone] results in decreased expression of ADCYAP1R1 mRNA (PMID 27935865)
- [N-nitroso-tris-chloroethylurea co-treated with XL147] results in decreased expression of ADCYAP1R1 mRNA (PMID 27935865)
- [N-nitroso-tris-chloroethylurea co-treated with XL147] results in decreased expression of ADGRA2 mRNA (PMID 27935865)
- [N-nitroso-tris-chloroethylurea co-treated with XL147] results in increased expression of ADGRG3 mRNA (PMID 27935865)
- [N-nitroso-tris-chloroethylurea co-treated with Pioglitazone] results in decreased expression of ADHFE1 mRNA (PMID 27935865)
- [N-nitroso-tris-chloroethylurea co-treated with Pioglitazone] results in decreased expression of ADIPOQ mRNA (PMID 27935865)
- [N-nitroso-tris-chloroethylurea co-treated with XL147] results in decreased expression of ADIPOQ mRNA (PMID 27935865)
- [N-nitroso-tris-chloroethylurea co-treated with Pioglitazone] results in decreased expression of ADORA1 mRNA (PMID 27935865)
- [N-nitroso-tris-chloroethylurea co-treated with XL147] results in decreased expression of ADORA1 mRNA (PMID 27935865)
- [N-nitroso-tris-chloroethylurea co-treated with Pioglitazone] results in decreased expression of AGBL1 mRNA (PMID 27935865)
- [N-nitroso-tris-chloroethylurea co-treated with XL147] results in decreased expression of AGBL1 mRNA (PMID 27935865)
- [N-nitroso-tris-chloroethylurea co-treated with Pioglitazone] results in decreased expression of AGTR1A mRNA (PMID 27935865)
- [N-nitroso-tris-chloroethylurea co-treated with Pioglitazone] results in decreased expression of AGTR2 mRNA (PMID 27935865)
- [N-nitroso-tris-chloroethylurea co-treated with XL147] results in decreased expression of AGTR2 mRNA (PMID 27935865)
- [N-nitroso-tris-chloroethylurea co-treated with Pioglitazone] results in decreased expression of AIFM3 mRNA (PMID 27935865)
- [N-nitroso-tris-chloroethylurea co-treated with XL147] results in increased expression of AKR1D1 mRNA (PMID 27935865)
- [N-nitroso-tris-chloroethylurea co-treated with Pioglitazone] results in decreased expression of ALPK3 mRNA (PMID 27935865)
- [N-nitroso-tris-chloroethylurea co-treated with XL147] results in increased expression of AMBP mRNA (PMID 27935865)
- [N-nitroso-tris-chloroethylurea co-treated with Pioglitazone] results in decreased expression of AMIGO2 mRNA (PMID 27935865)
- [N-nitroso-tris-chloroethylurea co-treated with Pioglitazone] results in decreased expression of AMPD1 mRNA (PMID 27935865)
- [N-nitroso-tris-chloroethylurea co-treated with Pioglitazone] results in decreased expression of ANK1 mRNA (PMID 27935865)
- [N-nitroso-tris-chloroethylurea co-treated with Pioglitazone] results in decreased expression of ANKRD63 mRNA (PMID 27935865)
- [N-nitroso-tris-chloroethylurea co-treated with Pioglitazone] results in decreased expression of ANO5 mRNA (PMID 27935865)
- [N-nitroso-tris-chloroethylurea co-treated with Pioglitazone] results in decreased expression of AOC3 mRNA (PMID 27935865)
- [N-nitroso-tris-chloroethylurea co-treated with XL147] results in decreased expression of AOC3 mRNA (PMID 27935865)
- [N-nitroso-tris-chloroethylurea co-treated with Pioglitazone] results in increased expression of APOC2 mRNA (PMID 27935865)
- [N-nitroso-tris-chloroethylurea co-treated with XL147] results in increased expression of APOC2 mRNA (PMID 27935865)
- [N-nitroso-tris-chloroethylurea co-treated with Pioglitazone] results in decreased expression of APOL6 mRNA (PMID 27935865)
- [N-nitroso-tris-chloroethylurea co-treated with XL147] results in decreased expression of APOL6 mRNA (PMID 27935865)
- [N-nitroso-tris-chloroethylurea co-treated with Pioglitazone] results in decreased expression of AQP7 mRNA (PMID 27935865)
- [N-nitroso-tris-chloroethylurea co-treated with Pioglitazone] results in decreased expression of AR mRNA (PMID 27935865)
- [N-nitroso-tris-chloroethylurea co-treated with Pioglitazone] results in increased expression of AREG mRNA (PMID 27935865)
- [N-nitroso-tris-chloroethylurea co-treated with XL147] results in decreased expression of ARHGAP36 mRNA (PMID 27935865)
- XL147 inhibits the reaction [N-nitroso-tris-chloroethylurea results in increased expression of ARHGEF19 mRNA] (PMID 29891994)
- [N-nitroso-tris-chloroethylurea co-treated with Pioglitazone] results in decreased expression of ARMCX2 mRNA (PMID 27935865)
- XL147 inhibits the reaction [N-nitroso-tris-chloroethylurea results in increased expression of ARMCX6 mRNA] (PMID 29891994)
- [N-nitroso-tris-chloroethylurea co-treated with Pioglitazone] results in decreased expression of ART1 mRNA (PMID 27935865)
- [N-nitroso-tris-chloroethylurea co-treated with Pioglitazone] results in decreased expression of ART2A mRNA (PMID 27935865)
- [N-nitroso-tris-chloroethylurea co-treated with Pioglitazone] results in decreased expression of ASB10 mRNA (PMID 27935865)
- [N-nitroso-tris-chloroethylurea co-treated with XL147] results in decreased expression of ASB10 mRNA (PMID 27935865)
- XL147 inhibits the reaction [N-nitroso-tris-chloroethylurea results in increased expression of ASB13 mRNA] (PMID 29891994)
- [N-nitroso-tris-chloroethylurea co-treated with Pioglitazone] results in decreased expression of ASB14 mRNA (PMID 27935865)
- [N-nitroso-tris-chloroethylurea co-treated with XL147] results in decreased expression of ASB16 mRNA (PMID 27935865)
- [N-nitroso-tris-chloroethylurea co-treated with Pioglitazone] results in decreased expression of ASB5 mRNA (PMID 27935865)
- XL147 inhibits the reaction [N-nitroso-tris-chloroethylurea results in increased expression of ASCL2 mRNA] (PMID 29891994)
- [N-nitroso-tris-chloroethylurea co-treated with Pioglitazone] results in decreased expression of ATP1A2 mRNA (PMID 27935865)
- [N-nitroso-tris-chloroethylurea co-treated with XL147] results in decreased expression of ATP1A2 mRNA (PMID 27935865)
- [N-nitroso-tris-chloroethylurea co-treated with XL147] results in increased expression of ATP1A3 mRNA (PMID 27935865)
- [N-nitroso-tris-chloroethylurea co-treated with Pioglitazone] results in decreased expression of ATP2A1 mRNA (PMID 27935865)
- [N-nitroso-tris-chloroethylurea co-treated with Pioglitazone] results in decreased expression of AVPR1A mRNA (PMID 27935865)
- [N-nitroso-tris-chloroethylurea co-treated with XL147] results in decreased expression of AVPR1A mRNA (PMID 27935865)
- [N-nitroso-tris-chloroethylurea co-treated with Pioglitazone] results in decreased expression of B4GALNT2 mRNA (PMID 27935865)
- [N-nitroso-tris-chloroethylurea co-treated with XL147] results in decreased expression of B4GALNT2 mRNA (PMID 27935865)
- [N-nitroso-tris-chloroethylurea co-treated with Pioglitazone] results in increased expression of B4GALNT3 mRNA (PMID 27935865)
- [N-nitroso-tris-chloroethylurea co-treated with Pioglitazone] results in decreased expression of BCHE mRNA (PMID 27935865)
- [N-nitroso-tris-chloroethylurea co-treated with XL147] results in increased expression of BEND4 mRNA (PMID 27935865)
- [N-nitroso-tris-chloroethylurea co-treated with Pioglitazone] results in decreased expression of BEND5 mRNA (PMID 27935865)
- [N-nitroso-tris-chloroethylurea co-treated with Pioglitazone] results in decreased expression of BHLHA15 mRNA (PMID 27935865)
- [N-nitroso-tris-chloroethylurea co-treated with XL147] results in decreased expression of BHLHA15 mRNA (PMID 27935865)
- [N-nitroso-tris-chloroethylurea co-treated with Pioglitazone] results in increased expression of BPIFA5 mRNA (PMID 27935865)
- [N-nitroso-tris-chloroethylurea co-treated with XL147] results in increased expression of BPIFA5 mRNA (PMID 27935865)
- [N-nitroso-tris-chloroethylurea co-treated with Pioglitazone] results in decreased expression of BPIFB1 mRNA (PMID 27935865)
- [N-nitroso-tris-chloroethylurea co-treated with XL147] results in decreased expression of BPIFB1 mRNA (PMID 27935865)
- [N-nitroso-tris-chloroethylurea co-treated with XL147] results in decreased expression of BRICD5 mRNA (PMID 27935865)
- [N-nitroso-tris-chloroethylurea co-treated with XL147] results in decreased expression of BTN1A1 mRNA (PMID 27935865)
- [N-nitroso-tris-chloroethylurea co-treated with Pioglitazone] results in decreased expression of BTN2A2 mRNA (PMID 27935865)
- [N-nitroso-tris-chloroethylurea co-treated with XL147] results in decreased expression of C1QTNF2 mRNA (PMID 27935865)
- [N-nitroso-tris-chloroethylurea co-treated with Pioglitazone] results in decreased expression of C1QTNF7 mRNA (PMID 27935865)
- [N-nitroso-tris-chloroethylurea co-treated with XL147] results in decreased expression of C1QTNF7 mRNA (PMID 27935865)
- [N-nitroso-tris-chloroethylurea co-treated with Pioglitazone] results in decreased expression of C4A mRNA (PMID 27935865)
- [N-nitroso-tris-chloroethylurea co-treated with Pioglitazone] results in increased expression of C5AR1 mRNA (PMID 27935865)
- [N-nitroso-tris-chloroethylurea co-treated with XL147] results in increased expression of C5AR1 mRNA (PMID 27935865)
- [N-nitroso-tris-chloroethylurea co-treated with XL147] results in increased expression of C5AR2 mRNA (PMID 27935865)
- [N-nitroso-tris-chloroethylurea co-treated with Pioglitazone] results in decreased expression of CABCOCO1 mRNA (PMID 27935865)
- [N-nitroso-tris-chloroethylurea co-treated with Pioglitazone] results in decreased expression of CACNA1C mRNA (PMID 27935865)
- [N-nitroso-tris-chloroethylurea co-treated with Pioglitazone] results in decreased expression of CACNA1S mRNA (PMID 27935865)
- [N-nitroso-tris-chloroethylurea co-treated with Pioglitazone] results in decreased expression of CACNA2D3 mRNA (PMID 27935865)
- [N-nitroso-tris-chloroethylurea co-treated with Pioglitazone] results in decreased expression of CADM2 mRNA (PMID 27935865)
- [N-nitroso-tris-chloroethylurea co-treated with Pioglitazone] results in decreased expression of CALHM5 mRNA (PMID 27935865)
- XL147 inhibits the reaction [N-nitroso-tris-chloroethylurea results in increased expression of CAMK2N1 mRNA] (PMID 29891994)
- [N-nitroso-tris-chloroethylurea co-treated with Pioglitazone] results in decreased expression of CAR3 mRNA (PMID 27935865)
- [N-nitroso-tris-chloroethylurea co-treated with XL147] results in decreased expression of CAR3 mRNA (PMID 27935865)
- XL147 inhibits the reaction [N-nitroso-tris-chloroethylurea results in increased expression of CARD10 mRNA] (PMID 29891994)
- [N-nitroso-tris-chloroethylurea co-treated with Pioglitazone] results in decreased expression of CASQ1 mRNA (PMID 27935865)
- [N-nitroso-tris-chloroethylurea co-treated with Pioglitazone] results in decreased expression of CAV3 mRNA (PMID 27935865)
- XL147 inhibits the reaction [N-nitroso-tris-chloroethylurea results in increased expression of CBX4 mRNA] (PMID 29891994)
- [N-nitroso-tris-chloroethylurea co-treated with Pioglitazone] results in decreased expression of CCDC159 mRNA (PMID 27935865)
- [N-nitroso-tris-chloroethylurea co-treated with XL147] results in decreased expression of CCDC42 mRNA (PMID 27935865)
- [N-nitroso-tris-chloroethylurea co-treated with Pioglitazone] results in decreased expression of CCDC85A mRNA (PMID 27935865)
- [N-nitroso-tris-chloroethylurea co-treated with Pioglitazone] results in increased expression of CCL2 mRNA (PMID 27935865)
- [N-nitroso-tris-chloroethylurea co-treated with XL147] results in increased expression of CCL2 mRNA (PMID 27935865)
- [N-nitroso-tris-chloroethylurea co-treated with Pioglitazone] results in increased expression of CCL3 mRNA (PMID 27935865)
- [N-nitroso-tris-chloroethylurea co-treated with XL147] results in increased expression of CCL3 mRNA (PMID 27935865)
- [N-nitroso-tris-chloroethylurea co-treated with Pioglitazone] results in increased expression of CCL7 mRNA (PMID 27935865)
- [N-nitroso-tris-chloroethylurea co-treated with XL147] results in increased expression of CCL7 mRNA (PMID 27935865)
- [N-nitroso-tris-chloroethylurea co-treated with Pioglitazone] results in decreased expression of CCNA1 mRNA (PMID 27935865)
- [N-nitroso-tris-chloroethylurea co-treated with XL147] results in decreased expression of CCNA1 mRNA (PMID 27935865)
- XL147 inhibits the reaction [N-nitroso-tris-chloroethylurea results in increased expression of CCNA1 mRNA] (PMID 29891994)
- [N-nitroso-tris-chloroethylurea co-treated with Pioglitazone] results in decreased expression of CCNO mRNA (PMID 27935865)
- [N-nitroso-tris-chloroethylurea co-treated with XL147] results in decreased expression of CCNO mRNA (PMID 27935865)
- [N-nitroso-tris-chloroethylurea co-treated with XL147] results in increased expression of CD177 mRNA (PMID 27935865)
- [N-nitroso-tris-chloroethylurea co-treated with Pioglitazone] results in decreased expression of CD209F mRNA (PMID 27935865)
- [N-nitroso-tris-chloroethylurea co-treated with XL147] results in decreased expression of CD209F mRNA (PMID 27935865)
- [N-nitroso-tris-chloroethylurea co-treated with XL147] results in increased expression of CD5L mRNA (PMID 27935865)
- [N-nitroso-tris-chloroethylurea co-treated with Pioglitazone] results in decreased expression of CDC20B mRNA (PMID 27935865)
- [N-nitroso-tris-chloroethylurea co-treated with XL147] results in decreased expression of CDC20B mRNA (PMID 27935865)
- [N-nitroso-tris-chloroethylurea co-treated with XL147] results in increased expression of CDH26 mRNA (PMID 27935865)
- [N-nitroso-tris-chloroethylurea co-treated with XL147] results in increased expression of CDHR1 mRNA (PMID 27935865)
- [N-nitroso-tris-chloroethylurea co-treated with Pioglitazone] results in decreased expression of CDKL1 mRNA (PMID 27935865)
- [N-nitroso-tris-chloroethylurea co-treated with XL147] results in increased expression of CELSR3 mRNA (PMID 27935865)
- [N-nitroso-tris-chloroethylurea co-treated with Pioglitazone] results in increased expression of CEMIP mRNA (PMID 27935865)
- [N-nitroso-tris-chloroethylurea co-treated with Pioglitazone] results in decreased expression of CES1C mRNA (PMID 27935865)
- [N-nitroso-tris-chloroethylurea co-treated with Pioglitazone] results in decreased expression of CFD mRNA (PMID 27935865)
- [N-nitroso-tris-chloroethylurea co-treated with XL147] results in decreased expression of CFD mRNA (PMID 27935865)
- [N-nitroso-tris-chloroethylurea co-treated with Pioglitazone] results in increased expression of CHI3L1 mRNA (PMID 27935865)
- [N-nitroso-tris-chloroethylurea co-treated with XL147] results in increased expression of CHI3L1 mRNA (PMID 27935865)
- [N-nitroso-tris-chloroethylurea co-treated with XL147] results in increased expression of CHIL4 mRNA (PMID 27935865)
- [N-nitroso-tris-chloroethylurea co-treated with XL147] results in decreased expression of CHODL mRNA (PMID 27935865)
- [N-nitroso-tris-chloroethylurea co-treated with Pioglitazone] results in decreased expression of CHP2 mRNA (PMID 27935865)
- [N-nitroso-tris-chloroethylurea co-treated with XL147] results in decreased expression of CHRDL1 mRNA (PMID 27935865)
- [N-nitroso-tris-chloroethylurea co-treated with Pioglitazone] results in decreased expression of CHRM1 mRNA (PMID 27935865)
- [N-nitroso-tris-chloroethylurea co-treated with Pioglitazone] results in decreased expression of CHRM2 mRNA (PMID 27935865)
- [N-nitroso-tris-chloroethylurea co-treated with XL147] results in decreased expression of CHRM2 mRNA (PMID 27935865)
- [N-nitroso-tris-chloroethylurea co-treated with Pioglitazone] results in decreased expression of CHRNA1 mRNA (PMID 27935865)
- [N-nitroso-tris-chloroethylurea co-treated with Pioglitazone] results in decreased expression of CHRNE mRNA (PMID 27935865)
- [N-nitroso-tris-chloroethylurea co-treated with XL147] results in increased expression of CHST5 mRNA (PMID 27935865)
- [N-nitroso-tris-chloroethylurea co-treated with Pioglitazone] results in decreased expression of CIDEC mRNA (PMID 27935865)
- [N-nitroso-tris-chloroethylurea co-treated with XL147] results in decreased expression of CIDEC mRNA (PMID 27935865)
- [N-nitroso-tris-chloroethylurea co-treated with Pioglitazone] results in decreased expression of CKM mRNA (PMID 27935865)
- [N-nitroso-tris-chloroethylurea co-treated with Pioglitazone] results in decreased expression of CKMT2 mRNA (PMID 27935865)
- [N-nitroso-tris-chloroethylurea co-treated with XL147] results in decreased expression of CKMT2 mRNA (PMID 27935865)
- [N-nitroso-tris-chloroethylurea co-treated with Pioglitazone] results in decreased expression of CLEC14A mRNA (PMID 27935865)
- [N-nitroso-tris-chloroethylurea co-treated with Pioglitazone] results in increased expression of CLEC4D mRNA (PMID 27935865)
- [N-nitroso-tris-chloroethylurea co-treated with XL147] results in increased expression of CLEC4D mRNA (PMID 27935865)
- [N-nitroso-tris-chloroethylurea co-treated with Pioglitazone] results in increased expression of CLEC4E mRNA (PMID 27935865)
- [N-nitroso-tris-chloroethylurea co-treated with XL147] results in increased expression of CLEC4E mRNA (PMID 27935865)
- [N-nitroso-tris-chloroethylurea co-treated with Pioglitazone] results in decreased expression of CLSTN3 mRNA (PMID 27935865)
- [N-nitroso-tris-chloroethylurea co-treated with Pioglitazone] results in decreased expression of CMYA5 mRNA (PMID 27935865)
- [N-nitroso-tris-chloroethylurea co-treated with Pioglitazone] results in increased expression of CNGA3 mRNA (PMID 27935865)
- [N-nitroso-tris-chloroethylurea co-treated with Pioglitazone] results in decreased expression of CNN1 mRNA (PMID 27935865)
- [N-nitroso-tris-chloroethylurea co-treated with XL147] results in decreased expression of CNN1 mRNA (PMID 27935865)
- [N-nitroso-tris-chloroethylurea co-treated with Pioglitazone] results in decreased expression of CNRIP1 mRNA (PMID 27935865)
- [N-nitroso-tris-chloroethylurea co-treated with Pioglitazone] results in decreased expression of CNTD1 mRNA (PMID 27935865)
- [N-nitroso-tris-chloroethylurea co-treated with XL147] results in decreased expression of CNTFR mRNA (PMID 27935865)
- [N-nitroso-tris-chloroethylurea co-treated with Pioglitazone] results in increased expression of COL6A5 mRNA (PMID 27935865)
- [N-nitroso-tris-chloroethylurea co-treated with XL147] results in decreased expression of COLQ mRNA (PMID 27935865)
- [N-nitroso-tris-chloroethylurea co-treated with Pioglitazone] results in decreased expression of CORO6 mRNA (PMID 27935865)
- [N-nitroso-tris-chloroethylurea co-treated with Pioglitazone] results in decreased expression of COX6A2 mRNA (PMID 27935865)
- [N-nitroso-tris-chloroethylurea co-treated with XL147] results in decreased expression of COX7A1 mRNA (PMID 27935865)
- [N-nitroso-tris-chloroethylurea co-treated with Pioglitazone] results in decreased expression of COX8B mRNA (PMID 27935865)
- [N-nitroso-tris-chloroethylurea co-treated with XL147] results in decreased expression of CPLX1 mRNA (PMID 27935865)
- [N-nitroso-tris-chloroethylurea co-treated with Pioglitazone] results in decreased expression of CPXM1 mRNA (PMID 27935865)
- [N-nitroso-tris-chloroethylurea co-treated with Pioglitazone] results in decreased expression of CPZ mRNA (PMID 27935865)
- XL147 inhibits the reaction [N-nitroso-tris-chloroethylurea results in increased expression of CREB1 mRNA] (PMID 29891994)
- [N-nitroso-tris-chloroethylurea co-treated with XL147] results in increased expression of CREB3L3 mRNA (PMID 27935865)
- [N-nitroso-tris-chloroethylurea co-treated with Pioglitazone] results in decreased expression of CRHR2 mRNA (PMID 27935865)
- [N-nitroso-tris-chloroethylurea co-treated with XL147] results in decreased expression of CRISP3 mRNA (PMID 27935865)
- [N-nitroso-tris-chloroethylurea co-treated with Pioglitazone] results in decreased expression of CRISPLD1 mRNA (PMID 27935865)
- [N-nitroso-tris-chloroethylurea co-treated with XL147] results in decreased expression of CRISPLD1 mRNA (PMID 27935865)
- [N-nitroso-tris-chloroethylurea co-treated with XL147] results in increased expression of CRXOS mRNA (PMID 27935865)
- XL147 inhibits the reaction [N-nitroso-tris-chloroethylurea results in increased expression of CRYL1 mRNA] (PMID 29891994)
- [N-nitroso-tris-chloroethylurea co-treated with Pioglitazone] results in decreased expression of CRYM mRNA (PMID 27935865)
- [N-nitroso-tris-chloroethylurea co-treated with XL147] results in increased expression of CSF3 mRNA (PMID 27935865)
- [N-nitroso-tris-chloroethylurea co-treated with XL147] results in increased expression of CSF3R mRNA (PMID 27935865)
- [N-nitroso-tris-chloroethylurea co-treated with Pioglitazone] results in increased expression of CSN1S1 mRNA (PMID 27935865)
- XL147 inhibits the reaction [N-nitroso-tris-chloroethylurea results in increased expression of CSRP1 mRNA] (PMID 29891994)
- [N-nitroso-tris-chloroethylurea co-treated with Pioglitazone] results in decreased expression of CSRP3 mRNA (PMID 27935865)
- [N-nitroso-tris-chloroethylurea co-treated with Pioglitazone] results in increased expression of CTLA4 mRNA (PMID 27935865)
- XL147 inhibits the reaction [N-nitroso-tris-chloroethylurea results in increased expression of CTSC mRNA] (PMID 29891994)
- [N-nitroso-tris-chloroethylurea co-treated with Pioglitazone] results in decreased expression of CXCL12 mRNA (PMID 27935865)
- [N-nitroso-tris-chloroethylurea co-treated with XL147] results in decreased expression of CXCL12 mRNA (PMID 27935865)
- [N-nitroso-tris-chloroethylurea co-treated with Pioglitazone] results in decreased expression of CXCL15 mRNA (PMID 27935865)
- [N-nitroso-tris-chloroethylurea co-treated with Pioglitazone] results in increased expression of CXCL2 mRNA (PMID 27935865)
- [N-nitroso-tris-chloroethylurea co-treated with XL147] results in increased expression of CXCL2 mRNA (PMID 27935865)
- [N-nitroso-tris-chloroethylurea co-treated with Pioglitazone] results in increased expression of CXCL3 mRNA (PMID 27935865)
- [N-nitroso-tris-chloroethylurea co-treated with XL147] results in increased expression of CXCL3 mRNA (PMID 27935865)
- [N-nitroso-tris-chloroethylurea co-treated with Pioglitazone] results in increased expression of CXCL5 mRNA (PMID 27935865)
- [N-nitroso-tris-chloroethylurea co-treated with XL147] results in increased expression of CXCL5 mRNA (PMID 27935865)
- [N-nitroso-tris-chloroethylurea co-treated with XL147] results in increased expression of CXCR2 mRNA (PMID 27935865)
- [N-nitroso-tris-chloroethylurea co-treated with Pioglitazone] results in decreased expression of CXCR3 mRNA (PMID 27935865)
- [N-nitroso-tris-chloroethylurea co-treated with XL147] results in decreased expression of CYP2D9 mRNA (PMID 27935865)
- [N-nitroso-tris-chloroethylurea co-treated with Pioglitazone] results in decreased expression of CYP2E1 mRNA (PMID 27935865)
